Organism: Homo sapiens

Ligands in cell-cell communication lists:
LysoPA(18:1(9Z)/0:0): listed by MetaLinksDB; metabolite activation

Receptor: GPR87
Protein name: G protein-coupled receptor 87